# σ2
Class: protein
Family: Sigma receptors
Genes: human TMEM97; mouse Tmem97; rat Tmem97

Ligands:
- Endogenous: histatin 1 [HTN1] (agonist; pKi 6.6; human; PMID 34233061)
- 1,3-ditolylguanidine (agonist, full agonist, non-selective; pKi 7.4; guinea pig; PMID 16463398)
- PB-28 (agonist, non-selective; pKi 8.3; human; PMID 8568804)
- [3H]-di-o-tolylguanidine (agonist; human)
- CT1812 (allosteric modulator, antagonist; pKi 8.1; human; PMID 34531947)
- PD-144418 (antagonist; pKi 5.9; mouse; PMID 9144641)
- SM 21 (antagonist, non-selective; pIC50 7.2; human; PMID 10096443)
- vanoxerine (binding; pIC50 7.3; rat; PMID 1980329)